Category: Megakaryocyte-erythroid-mast cell progenitor
Organism: Homo sapiens
Source: CellTypist, cell subtype

Members (8):
1. CKB, CLEC4C, FCER1A, GATA1, GATA2, HBD, SPINK4, TRAV24